# mannitol dehydrogenase
KEGG ortholog K00095
Symbol: MTD
EC: 1.1.1.255

Functional classification
* KEGG Orthology (KO) > Not Included in Pathway or Brite > Unclassified: metabolism > Enzymes with EC numbers
* Enzymes > 1. Oxidoreductases > 1.1  Acting on the CH-OH group of donors > 1.1.1  With NAD+ or NADP+ as acceptor > 1.1.1.255  mannitol dehydrogenase

Cross-references
* GO: 0046029

References
* Williamson JD et al. Sequence analysis of a mannitol dehydrogenase cDNA from plants reveals a function for the pathogenesis-related protein ELI3. Proc Natl Acad Sci U S A 92:7148-52 (1995) PMID:7638158
